Curated chemical-gene interactions, Comparative Toxicogenomics Database
Organism: Telescopium telescopium

Effects on cell and tissue processes:
- the compound results in decreased xenobiotic metabolic process, in Bodily Secretions (PMID 26034680)
- [the compound results in decreased xenobiotic metabolic process] which results in increased acetylation of 4-Aminobenzoic Acid, in Bodily Secretions (PMID 26034680)

Compound: Calcium (MeSH D002118)
